# patched
Organism: Homo sapiens
Source: Almen2009, functional category of intercellular communication
Parent category: receptor

Members (2):
PTCH1, PTCH2